prostaglandin A1
Rattus norvegicus, Comparative Toxicogenomics Database, MeSH C100573

Interactions in context:
- prostaglandin A1 promotes the reaction [arsenite results in increased expression of CRYAB mRNA] (PMID 9066782)
- prostaglandin A1 promotes the reaction [arsenite results in increased expression of CRYAB protein] (PMID 9066782)

Effects on cell and tissue processes:
- prostaglandin A1 results in increased cell chemotaxis, in Cell Line, Tumor (PMID 6299536)
- [prostaglandin A1 results in increased cell chemotaxis] which results in increased abundance of Cyclic GMP, in Cell Line, Tumor (PMID 6299536)
